An enzyme class
Reactions measured:
- L-Glutamate + GTP + Coenzyme F420-1 <-> Phosphate + GDP + Coenzyme gamma-F420-2

EC 6.3.2.34, coenzyme F420-1:gamma-L-glutamate ligase (SABIO-RK enzyme)
Other names: L-glutamate:coenzyme F420-1 ligase (GDP-forming); F420:gamma-glutamyl ligase; CofE-AF; MJ0768; CofE
Class: Ligases > Forming carbon-nitrogen bonds > Acid--amino-acid ligases (peptide synthases)